Kinetic measurements of one enzymatic reaction
Rattus norvegicus: Transferases for other substituted phosphate groups (EC 2.7.8), Crls1 (Q5U2V5). Source: Solubilization, purification, and characterization of cardiolipin synthase from rat liver mitochondria. Demonstration of its phospholipid requirement (PMID 1657995).
  - forward direction; tissue liver; activated by Phosphatidylethanolamine; cofactor CoCl2; rate law Michaelis-Menten; pH 8.5, 37 °C; Vmax 2.417e-10 ± 3e-11 mol s^-1 g^-1, concentration(Phosphatidylethanolamine) 0.00023 M, concentration(CDP-1,2-diacylglycerol) 0 to 4.5e-05 M, concentration(Cardiolipin) 9e-05 M, Km(CDP-1,2-diacylglycerol) 1.6e-06 ± 7e-07 M
  - forward direction; tissue liver; activated by Phosphatidylethanolamine; cofactor CoCl2; rate law Michaelis-Menten; pH 8.5, 37 °C; concentration(Phosphatidylethanolamine) 0.00023 M, concentration(Phosphatidylglycerol) 0 to 0.002 M, Km(Phosphatidylglycerol) 4.5e-05 ± 9.1e-06 M, Vmax 6.033e-10 ± 2.833e-11 mol s^-1 g^-1, concentration(Cardiolipin) 9e-05 M
Saccharomyces cerevisiae: cardiolipin synthase (CMP-forming) (EC 2.7.8.41), CRD1 (Q07560). Source: Biochemical characterization and regulation of cardiolipin synthase in Saccharomyces cerevisiae (PMID 2171667).
  - forward direction; activated by Mg2+; pH 9, 45 °C; concentration(CDP-1,2-diacylglycerol) 0.0001 M, concentration(Mg2+) 0.02 M, Km(Phosphatidylglycerol) 0.001 M
  - forward direction; activated by Mg2+; pH 9, 45 °C; concentration(Phosphatidylglycerol) 0.0005 M, Km(CDP-1,2-diacylglycerol) 3.6e-05 M, concentration(Mg2+) 0.02 M

Reaction: CDP-1,2-diacylglycerol + Phosphatidylglycerol <-> CMP + Cardiolipin (SABIO-RK)